Pentose phosphate pathway

Organism: Bacillus subtilis 168
Source: SubtiWiki functional category

Genes and their functions:
- gndA (BSU_23860): pentose phosphate pathway
   product: NADP-dependent phosphogluconate dehydrogenase
   EC: 1.1.1.44
   reaction: 6-phospho-D-gluconate + NADP+ => CO2 + D-ribulose 5-phosphate + NADPH (according to UniProt)
   effectors: inhibited by 4-phosphoerythronate (results from oxidation of erythrose-4-phosphate) [PMID 30948730]
   kinetics: Reversible reaction [PMID 15231785]
   modification: phosphorylation on (Thr-15 OR Thr-17) [PMID 17218307]
- rpeA (BSU_15790): pentose phosphate pathway
   product: ribulose 5-phosphate 3-epimerase
   EC: 5.1.3.1
   reaction: D-ribulose 5-phosphate => D-xylulose 5-phosphate (according to UniProt)
- tkt (BSU_17890): pentose phosphate pathway
   product: transketolase
   EC: 2.2.1.1
   reaction: D-glyceraldehyde 3-phosphate + D-sedoheptulose 7-phosphate => aldehydo-D-ribose 5-phosphate + D-xylulose 5-phosphate (according to UniProt)
   cofactors: TPP [PMID 35988322]
   modification: phosphorylated on ser/ thr/ tyr [PMID 16493705]
- ykgB (BSU_13010): pentose phosphate pathway
   product: 6-phosphogluconolactonase
   EC: 3.1.1.31
   reaction: 6-phosphogluconolactone - 6-phosphogluconate (pentose phosphate pathway) [PMID 22960854]
- ywjH (BSU_37110): pentose phosphate pathway
   product: transaldolase
   EC: 2.2.1.2
   reaction: D-glyceraldehyde 3-phosphate + D-sedoheptulose 7-phosphate => -D-fructose 6-phosphate + D-erythrose 4-phosphate (according to UniProt)
   modification: phosphorylation on Ser-39 [PMID 17218307, 16493705, 17726680], in vitro phosphorylated by prkC [PMID 20389117]
   localization: cytoplasm (according to Swiss-Prot)
- ywlF (BSU_36920): pentose phosphate pathway
   product: ribose-5-phosphate isomerase
   EC: 5.3.1.-
   effectors: Inhibited by 6-phosphogluconate and AMP [PMID 7144591]; Inhibited by divalent ions such as Ag2+, Mg2+, Co2+ and Zn2+ [PMID 956158]; Activated by EDTA and 2-mercaptoethanol [PMID 7144591]
   kinetics: Reversible Mass Action Kinetics [PMID 956158] [PMID 7144591]
- zwf (BSU_23850): initiation of the pentose phosphate pathway
   product: glucose 6-phosphate dehydrogenase
   EC: 1.1.1.49
   reaction: D-glucose-6-P + NADP+ => D-glucono-1,5-lactone 6-P + H+ + NADPH (according to UniProt)
   cofactors: Mg2+, Mn2+, Ca2+
   effectors: NAD+, NADP+ and NADPH affect the enzyme kinetic [PMID 6292660]

Parent categories: Metabolism > Carbon metabolism > Carbon core metabolism
